Cholesterol, HDL
Oryctolagus cuniculus, Comparative Toxicogenomics Database, MeSH D008076

Effects on cell and tissue processes:
- [Cholesterol, Dietary affects cholesterol homeostasis] which results in decreased abundance of Cholesterol, HDL, in Serum (PMID 27941169)
- [Dietary Fats affects cholesterol homeostasis] which affects the abundance of Cholesterol, HDL, in Serum (PMID 29372034)
- nilotinib inhibits the reaction [[Cholesterol, Dietary affects cholesterol homeostasis] which results in decreased abundance of Cholesterol, HDL], in Serum (PMID 27941169)
- protosappanin A inhibits the reaction [[Dietary Fats affects cholesterol homeostasis] which affects the abundance of Cholesterol, HDL], in Serum (PMID 29372034)
- Rosuvastatin Calcium inhibits the reaction [[Dietary Fats affects cholesterol homeostasis] which affects the abundance of Cholesterol, HDL], in Serum (PMID 29372034)
